Enzyme: adenylate kinase
EC 2.7.4.3
Class: Transferases > Transferring phosphorus-containing groups > Phosphotransferases with a phosphate group as acceptor
Systematic name: ATP:AMP phosphotransferase
Also called: myokinase; 5'-AMP-kinase; adenylic kinase; adenylokinase

## Reaction
  ATP + AMP = 2 ADP

## Reactions in KEGG
  ATP + dAMP <=> ADP + dADP (R01547)
  Thiamin diphosphate + ADP <=> Thiamin triphosphate + AMP (R11319)
  ATP + AMP <=> 2 ADP (R00127)

## Substrates
  ATP; AMP

## Products
  ADP

## Pathways
  Purine metabolism (map00230)
  Thiamine metabolism (map00730)
  Metabolic pathways (map01100)
  Biosynthesis of secondary metabolites (map01110)

## Comment
  Inorganic triphosphate can also act as donor.

## Orthologs
  adenylate/nucleoside-diphosphate kinase (AK9, K18533): human AK9
  adenylate kinase (adk, AK, K00939): human 100507855, AK7, AK8, AK1, AK2, AK4, AK5, 390877; budding yeast ADK1; Arabidopsis ADK, AT2G39270, AT3G01820, AT5G35170, AMK2, AT5G50370, ADK1; E. coli adk
  adenylate kinase (AK6, FAP7, K18532): human AK6; budding yeast FAP7; Arabidopsis AAK6

## History
  EC 2.7.4.3 created 1961

## References
  CHIGA M and PLAUT GW. Nucleotide transphosphorylases from liver. I. Purification and properties of an adenosine triphosphate-adenosine monophosphate transphosphorylase from swine liver. J Biol Chem 235:3260-5 (1960) PMID:13693070
  Saint Girons I et al. Structural and catalytic characteristics of Escherichia coli adenylate kinase. J Biol Chem 262:622-9 (1987) PMID:3027060
  NODA L. Adenosine triphosphate-adenosine monophosphate transphosphorylase. III. Kinetic studies. J Biol Chem 232:237-50 (1958) PMID:13549414
  Noda L. Nucleoside triphosphate-nucleoside monophosphokinases. In: Boyer PD, Lardy H, Myrback K (eds). The Enzymes. 2nd ed. Vol. 6. New York: Academic Press; 1962. p. 139-149.
  NODA L and KUBY SA. Adenosine triphosphate-adenosine monophosphate transphosphorylase (myokinase).  I.  Isolation of the crystalline enzyme from rabbit skeletal muscle. J Biol Chem 226:541-9 (1957) PMID:13428784
  NODA L and KUBY SA. Adenosine triphosphate-adenosine monophosphate transphosphorylase (myokinase).  II.  Homogeneity measurements and physicochemical properties. J Biol Chem 226:551-8 (1957) PMID:13428785
  OLIVER IT and PEEL JL. Myokinase activity in microorganisms. Biochim Biophys Acta 20:390-2 (1956) PMID:13328866
